Pathway figure: Hypoxia-Inducible Factor-1: A critical player in the survival strategy of stressed cells
Paper: Hypoxia-Inducible Factor-1: A critical player in the survival strategy of stressed cells. Shuyang Chen, et al. J Cell Biochem. ;117(2):267-278. PMC4715696, F1
Automatic matches of the figure's words to Mus musculus gene names (unchecked): Vhl, oh, Hif1a

Caption: After translation, nascent HIF-1α interacts with the molecule chaperone Hsp70/Hsp90 system for processing and maturation. Proteins fail the posttranslational folding processes will be degraded by a quality control system using a ubiquitination-independent proteasome degradation pathway (UIP). The protein levels of correctly folded functional HIF-1α will be regulated by the oxygen-dependent hydroxylation-ubiquitination mechanism.
